MCC: innate immunity interactions
Curated in InnateDB. Organism: Homo sapiens.

- GTF2E2 physically associates with MCC (physical association). coimmunoprecipitation, epithelial cell, embryonic kidney cell line, PMID 21988832